Reaction: 4-methylthiobutyl glucosinolate,NADPH:oxygen S-oxidoreductase
KEGG reaction R13775

Equation
Glucoerucin + NADPH + H+ + Oxygen <=> Glucoraphanin + NADP+ + H2O

Substrate-product pairs
  Glucoerucin / Glucoraphanin (RC03500)

Pathways
  Glucosinolate metabolism (map00966)

Orthologs
  aliphatic glucosinolate S-oxygenase (GS-OX, K22324): Arabidopsis FMO_GS-OX5, FMO_GS-OX2, FMO_GS-OX3, FMO_GS-OX4, FMO_GS-OX1
